Pathway figure: Schematic illustrates the multifaceted protective mechanisms and therapeutic pathways involved in radiation countermeasure strategies
Paper: Advances in stem cell-derived exosome therapy for radiation-induced skin injury. Pao-Jen Kuo, et al. Int J Surg. 2025 Nov;111(11). PMC12626575, F1
Automatic matches of the figure's words to Homo sapiens gene names (unchecked): NQO1, GCLC, GCLM, CD9, CD63, CD82, CD81, LATS2, EGF, CTNNB1, WNT4, TSG101, EPCAM, HGF, PTEN, CD80, CD86, CD163, TLR2, HIF1A, STAT6, STAT3, CD209, IL1B

Caption: The schematic illustrates the multifaceted protective mechanisms and therapeutic pathways involved in radiation countermeasure strategies. The diagram centers around a bioactive intervention (likely extracellular vesicles or exosomes) containing various bioactive molecules including tetraspanins, integrins, adhesion molecules, lipid rafts, transmembrane proteins, and RNA species that collectively mediate radioprotective effects. Following ionizing radiation exposure (indicated by radiation symbols), the intervention activates six major protective pathways[1]: Antioxidative protection through Nrf2/ARE signaling, which upregulates antioxidant responses and reduces reactive oxygen species (ROS) while mitigating DNA damage and mitochondrial dysfunction[2]; anti-senescence effects via miR-291a-3p and miR-210 targeting TCF-βR2 and HIF-1α respectively, preventing cellular senescence and promoting tissue regeneration[3]; pro-proliferation and re-epithelialization mechanisms involving miR-135a, miR-126, growth factors (FGF, EGF, PDGF), and Wnt/β-catenin signaling to restore tissue integrity[4]; anti-fibrosis and extracellular matrix remodeling through HGF, microRNA regulation, and TGF-β/SMAD pathway modulation[5]; angiogenesis and vascular protection mediated by VEGF, HGF, and specific microRNAs targeting PI3K/Akt/ERK pathways[6]; and immunomodulation and inflammation resolution through M1-to-M2 macrophage polarization, microRNA-mediated NF-κB suppression, and cytokine balance restoration. This integrated approach demonstrates how targeted therapeutic interventions can simultaneously address multiple radiation-induced pathological processes to enhance survival and tissue recovery
